# Adenylate cyclase type 2 (ADCY2, UniProt Q08462)

Organism: Homo sapiens
Cofactors: 2 Magnesium
EC: 4.6.1.1

## Function
This is a membrane-bound, calmodulin-insensitive adenylyl cyclase.

## Reactions it takes part in
Adenylate cyclase type 2 + Guanine nucleotide-binding protein alpha => Adenylate cyclase bound to G(s) subunit alpha